Automatic matches of the figure's words to Homo sapiens gene names (unchecked): HEPH, TGM1, IL1A, IL1B, TLR1, TLR3, TLR4, TLR5, TLR6, TLR8, TLR9, TLR2, TLR7, TLR10

Caption: The future of personalized cancer immunotherapy in the neoadjuvant setting and late-stage disease setting. In stage III disease the tumor of the patient will be analyzed for previously identified signatures associated with a higher chance of response on a certain neoadjuvant treatment combination. The neoadjuvant therapy will be based on such signatures. Most of the patients will then have a pathologic response, associated with RFS. Patients relapsing will be reanalyzed for their gene expression signature, and in combination with the initial result of the neoadjuvant therapy, the time to relapse and the new signature the physician can decide to retreat the patient with the same combination (in case of detection of the same signature, initially MPR, long time to relapse) or choose an alternative combination fitting best to the newly detected signature (in case of detection of a deviating signature, early relapse after non-response to the neoadjuvant therapy). In that way, personalized neoadjuvant therapy will also deliver support for treatment decisions in the late-stage situation. aCTLA-4, anti-cytotoxic T lymphocyte antigen 4; aPD-1, anti-programmed cell death protein 1; CPI, checkpoint inhibitor; MPR, major pathologic response; RFS, relapse-free survival; TLR, toll-like receptor.
Paper: Rationalizing the pathway to personalized neoadjuvant immunotherapy: the Lombard Street Approach. Judith M Versluis, et al. J Immunother Cancer. 2020;8(2):e001352. PMC7449311, Figure 3
Pathway figure: Future of personalized cancer immunotherapy in the neoadjuvant setting and late-stage disease setting
